Equation: protoasukamycin + NADH + O2 + H(+) = 4-hydroxyprotoasukamycin + NAD(+) + H2O
Participants:
- protoasukamycin: CHEBI:90901; formula C31H34N2O5, charge 0; SMILES O=C(/C=C/C=C/C=C/c1ccc(O)c(NC(=O)/C=C/C=C/C=C/C2CCCCC2)c1)NC1=C(O)CCC1=O
- NADH [NADH(2−)]: CHEBI:57945; formula C21H27N7O14P2, charge -2; SMILES NC(=O)C1=CN([C@@H]2O[C@H](COP(=O)([O-])OP(=O)([O-])OC[C@H]3O[C@@H](n4cnc5c(N)ncnc54)[C@H](O)[C@@H]3O)[C@@H](O)[C@H]2O)C=CC1
- O2 [dioxygen]: CHEBI:15379; formula O2, charge 0; SMILES O=O
- H(+) [hydron]: CHEBI:15378; formula H, charge 1; SMILES [H+]
- 4-hydroxyprotoasukamycin: CHEBI:90902; formula C31H34N2O6, charge 0; SMILES O=C(/C=C/C=C/C=C/C1CCCCC1)NC1=C[C@@](O)(/C=C/C=C/C=C/C(=O)NC2=C(O)CCC2=O)C=CC1=O
- NAD(+) [NAD(1−)]: CHEBI:57540; formula C21H26N7O14P2, charge -1; SMILES NC(=O)c1ccc[n+]([C@@H]2O[C@H](COP(=O)([O-])OP(=O)([O-])OC[C@H]3O[C@@H](n4cnc5c(N)ncnc54)[C@H](O)[C@@H]3O)[C@@H](O)[C@H]2O)c1
- H2O [water]: CHEBI:15377; formula H2O, charge 0; SMILES O
Reaction SMILES (left to right): O=C(/C=C/C=C/C=C/C1CCCCC1)NC1=CC(/C=C/C=C/C=C/C(=O)NC2=C(O)CCC2=O)=CC=C1O.NC(=O)C1=CN([C@@H]2O[C@H](COP(=O)([O-])OP(=O)([O-])OC[C@H]3O[C@@H](N4C=NC5=C4N=CN=C5N)[C@H](O)[C@@H]3O)[C@@H](O)[C@H]2O)C=CC1.O=O.[H+]>>O=C(/C=C/C=C/C=C/C1CCCCC1)NC1=C[C@@](O)(/C=C/C=C/C=C/C(=O)NC2=C(O)CCC2=O)C=CC1=O.NC(=O)C1=CC=C[N+]([C@@H]2O[C@H](COP(=O)([O-])OP(=O)([O-])OC[C@H]3O[C@@H](N4C=NC5=C4N=CN=C5N)[C@H](O)[C@@H]3O)[C@@H](O)[C@H]2O)=C1.[H]O[H]
Status: approved, chemically balanced.

Enzymes curated in Swiss-Prot (1 proteins, 1 organisms):
- Streptomyces nodosus subsp. asukaensis: asuE1 (D7P5V0; physiological direction left-to-right; experimental; PMID:23890006)

Literature: PMID:23890006

Enzyme classification: EC 1.14.13.215, protoasukamycin 4-monooxygenase
Cross-references: MetaCyc RXN-17359; KEGG R11155
Rhea entry RHEA:49044.
